# MDM2
Organism: Homo sapiens

Complexes listed under this subunit:
1. ARF-MDM2: MDM2, CDKN2A [SPIKE]
2. ARF-MDM2: CDKN2A, MDM2 [SPIKE]
3. MDM4 x2, MDM2 x2 [PDB; PDB:2vje, PDB:2vjf]
4. MDM2 x3 [PDB; PDB:4ue1, PDB:3tpx, PDB:7nus, PDB:9gfc, PDB:4qoc, PDB:6h22, PDB:7bj0, PDB:6y4q]